Regulog: GalR - Vibrionales
Species: Vibrionales
Database: RegPrecise 3
Biological process: Galactose utilization
Effector: Galactose
Regulator family: LacI
Regulator type: Transcription factor
Regulation mode: repressor
Genomes: Vibrio vulnificus CMCP6 (11 genes); Vibrio parahaemolyticus RIMD 2210633 (5 genes); Vibrio cholerae O1 biovar eltor str. N16961 (5 genes); Photobacterium profundum SS9 (8 genes); Vibrio fischeri ES114 (5 genes); Vibrio angustum S14 (4 genes); Vibrio shilonii AK1 (14 genes); Vibrio harveyi ATCC BAA-1116 (2 genes)
Most common sites: AAAAGATAACGTTTACACTA, TCATGAAAACGTTTCCATAG, AAGGGTAAACGTTTTCACCA, GTCTGTAAACGTTTCCATAA, AAATGCAATCGATTACACAT, TAGTGAAAACGTTTACACTT

Regulated gene orthologs, most conserved first:
- galR (Transcriptional regulator for galactose and lactose utilization, LacI family): 7 of 8 genomes (VV1_1775, VP2393, VC2337, PBPRA2078, VF_A0361, VSAK1_00922, VIBHAR_03325)
- galE (UDP-glucose 4-epimerase (EC 5.1.3.2)): 7 of 8 genomes (VV1_1770, VP2400, PBPRA2082, VF_A0352, VAS14_15124, VSAK1_10728, VIBHAR_03331)
- galT (Galactose-1-phosphate uridylyltransferase (EC 2.7.7.12)): 7 of 8 genomes (VV1_1771, VP2399, VC1596, PBPRA2081, VF_A0353, VAS14_15129, VSAK1_10723)
- galK (Galactokinase (EC 2.7.1.6)): 6 of 8 genomes (VP2398, VC1595, PBPRA2080, VF_A0355, VAS14_15134, VSAK1_10718)
- galM (Aldose 1-epimerase (EC 5.1.3.3)): 6 of 8 genomes (VP2397, VC1594, PBPRA2079, VF_A0356, VAS14_15139, VSAK1_10713)
- mglB (Galactose/methyl galactoside ABC transport system, D-galactose-binding periplasmic protein MglB (TC 3.A.1.2.3)): 4 of 8 genomes (VV21326, VC1325, PBPRB1872, VSAK1_10743)
- mglA (Galactose/methyl galactoside ABC transport system, ATP-binding protein MglA (EC 3.6.3.17)): 3 of 8 genomes (VV21325, PBPRB1871, VSAK1_10738)
- mglC (Galactose/methyl galactoside ABC transport system, permease protein MglC (TC 3.A.1.2.3)): 3 of 8 genomes (VV21324, PBPRB1870, VSAK1_10733)
- lacZ (Beta-galactosidase (EC 3.2.1.23)): 2 of 8 genomes (VV2_1327, VSAK1_10758)
- galW (Predicted Na+/alpha-galactoside symporter): 2 of 8 genomes (VV21332, VSAK1_00937)
- lacP (predicted lactoporin): 1 of 8 genomes (VV21329)
- VV21328 (lactose operon periplasmic protein): 1 of 8 genomes (VV21328)
- VV21682 (Chitinase, putative): 1 of 8 genomes (VV21682)
- lacE (Probable lactose uptake ABC transporter, periplasmic solute-binding protein): 1 of 8 genomes (VSAK1_10773)
- lacF (Probable lactose uptake ABC transporter, permease protein 1): 1 of 8 genomes (VSAK1_10768)
- lacG (Probable lactose uptake ABC transporter, permease protein 2): 1 of 8 genomes (VSAK1_10763)
- lacK (Probable lactose uptake ABC transporter, ATP-binding protein): 1 of 8 genomes (VSAK1_10753)
